trilobatin
Mus musculus, Comparative Toxicogenomics Database, MeSH C000598619

Interactions in context:
- NFE2L2 protein affects the reaction [trilobatin inhibits the reaction [Isoflurane results in decreased activity of CAT protein]] (PMID 32663520)
- trilobatin inhibits the reaction [Isoflurane results in decreased activity of CAT protein] (PMID 32663520)
- trilobatin promotes the reaction [Isoflurane results in increased expression of HMOX1 mRNA] (PMID 32663520)
- trilobatin promotes the reaction [Isoflurane results in increased expression of HMOX1 protein] (PMID 32663520)
- trilobatin inhibits the reaction [Lipopolysaccharides results in increased expression of IL1B mRNA] (PMID 25053100)
- trilobatin inhibits the reaction [Lipopolysaccharides results in increased secretion of IL1B protein] (PMID 25053100)
- trilobatin inhibits the reaction [Lipopolysaccharides results in increased expression of IL6 mRNA] (PMID 25053100)
- trilobatin inhibits the reaction [Lipopolysaccharides results in increased expression of IL6 protein] (PMID 25053100)
- trilobatin inhibits the reaction [Lipopolysaccharides results in increased secretion of IL6 protein] (PMID 25053100)
- trilobatin promotes the reaction [Isoflurane results in increased expression of NFE2L2 protein] (PMID 32663520)
- trilobatin inhibits the reaction [Lipopolysaccharides results in increased degradation of NFKBIA protein] (PMID 25053100)
- trilobatin promotes the reaction [Isoflurane results in increased expression of NQO1 mRNA] (PMID 32663520)
- trilobatin promotes the reaction [Isoflurane results in increased expression of NQO1 protein] (PMID 32663520)
- trilobatin inhibits the reaction [Lipopolysaccharides results in increased phosphorylation of RELA protein] (PMID 25053100)
- trilobatin inhibits the reaction [Lipopolysaccharides results in increased expression of TNF mRNA] (PMID 25053100)
- trilobatin inhibits the reaction [Lipopolysaccharides results in increased expression of TNF protein] (PMID 25053100)
- trilobatin inhibits the reaction [Lipopolysaccharides results in increased secretion of TNF protein] (PMID 25053100)

Effects on cell and tissue processes:
- NFE2L2 protein affects the reaction [trilobatin inhibits the reaction [Isoflurane results in increased apoptotic process]], in Hippocampus, Neurons, Cell Line, Transformed (PMID 32663520)
- trilobatin inhibits the reaction [Isoflurane results in increased apoptotic process], in Hippocampus, Neurons, Cell Line, Transformed (PMID 32663520)
- NFE2L2 protein affects the reaction [trilobatin inhibits the reaction [Isoflurane results in decreased cellular metabolic process]], in Hippocampus, Neurons, Cell Line, Transformed (PMID 32663520)
- trilobatin inhibits the reaction [Isoflurane results in decreased cellular metabolic process], in Hippocampus, Neurons, Cell Line, Transformed (PMID 32663520)
- NFE2L2 protein affects the reaction [trilobatin inhibits the reaction [Isoflurane results in increased cysteine-type endopeptidase activity]], in Hippocampus, Neurons, Cell Line, Transformed (PMID 32663520)
- trilobatin inhibits the reaction [Isoflurane results in increased cysteine-type endopeptidase activity], in Hippocampus, Neurons, Cell Line, Transformed (PMID 32663520)
- NFE2L2 protein affects the reaction [trilobatin inhibits the reaction [[Isoflurane affects lipid catabolic process] which results in increased abundance of Malondialdehyde]], in Hippocampus, Neurons, Cell Line, Transformed (PMID 32663520)
- trilobatin inhibits the reaction [[Isoflurane affects lipid catabolic process] which results in increased abundance of Malondialdehyde], in Hippocampus, Neurons, Cell Line, Transformed (PMID 32663520)
- NFE2L2 protein affects the reaction [trilobatin inhibits the reaction [[Isoflurane affects reactive oxygen species metabolic process] which results in increased abundance of Reactive Oxygen Species]], in Hippocampus, Neurons, Cell Line, Transformed, Intracellular Space (PMID 32663520)
- trilobatin inhibits the reaction [[Isoflurane affects reactive oxygen species metabolic process] which results in increased abundance of Reactive Oxygen Species], in Hippocampus, Neurons, Cell Line, Transformed, Intracellular Space (PMID 32663520)
- NFE2L2 protein affects the reaction [trilobatin inhibits the reaction [Isoflurane results in decreased superoxide dismutase activity]], in Hippocampus, Neurons, Cell Line, Transformed (PMID 32663520)
- trilobatin inhibits the reaction [Isoflurane results in decreased superoxide dismutase activity], in Hippocampus, Neurons, Cell Line, Transformed (PMID 32663520)
